# Sphingolipid metabolism
Organism: Homo sapiens
Source: UniProt keyword, keyword

Members (33):
ACER1, ACER2, ACER3, ASAH1, ASAH2, B4GALNT1, B4GALT5, B4GALT6, CERS5, FA2H, GAL3ST1, GALC, GBA1, GBA2, GM2A, KDSR, PSAP, PSAPL1, SAMD8, SGMS1, SGMS2, SGPL1, SMPD2, SMPD3, SPTLC1, SPTLC2, SPTLC3, SPTSSA, SPTSSB, ST8SIA1, TECR, UGCG, UGT8